Mitochondria signaling pathways in allergic asthma
Mitochondria signaling pathways in allergic asthma. Ling Qian, et al. J Investig Med. 2022 Apr;70(4):863-882. PMC9016245, F2

Mitochondrion and eosinophil apoptosis. Cell apoptosis is executed via the extrinsic (ie, receptor-mediated) and intrinsic (ie, mitochondrion-centered) pathways. The extrinsic pathway is activated by the ligation of the Fas/CD95, which leads to the formation of DISC protein and that regulates the activation of the initiator Caspase-8, as well as effector caspases, that to either execute apoptosis or activate the mitochondrial loop. In the intrinsic pathway, changes in the mPT changing forces mitochondria to release pro-apoptotic factors such as cytochrome C to the cytosol. Cytochrome C leads to apoptosome formation, which activates the initiator Caspase-9 and also caspases 3, 6, and 7, that stimulate apoptosis. Eosinophils, as important cells in asthma exacerbations and airway remodeling, can be activated and migrated directed by IL-5. This cytokine prevents cytochrome C release and apoptosis in eosinophil apoptosis. Thus, mitochondrial dysfunction is associated with asthma severity.

Text mining of the figure suggests these Homo sapiens genes: ATP8A2, ERCC8, CSH1, HSPA9, CASP1, CASP2, CASP4, CASP5, CASP6, CASP8, CASP9, CASP10, CASP12, CASP14, CASP3, CASP7, BAX, BID, SLC25A4, PRPF6, CWC27, PPIA, PPIB, PPIC, PPID, PPIE, PPIF, PPIH, PPIL1, PPIL2, PPIL3, PPIL4, PPIL6, PPWD1, PPIAL4A, PPIAL4C, PPIAL4G, TNFRSF1A, TNFRSF1B, TNFRSF10A, TNFRSF10B, TNFRSF10C, TNFRSF10D, FAS, FASN
